Ppp1ca: innate immunity interactions
Curated in InnateDB. Organism: Mus musculus.

- Vdr physically associates with Ppp1ca (physical association). pull down, PMID 12036952
- Vdr physically associates with Ppp1ca (physical association). two hybrid, PMID 12036952